CHTOP: innate immunity interactions
Curated in InnateDB. Organism: Homo sapiens.

BMI1 interacts with CHTOP (physical association). coimmunoprecipitation, epithelial cell, prostate gland, PMID 24457600; affinity chromatography technology, PMID 24457600
RNF2 interacts with CHTOP (physical association). anti bait coimmunoprecipitation, epithelial cell, prostate gland, PMID 24457600; affinity chromatography technology, PMID 24457600
SUZ12 interacts with CHTOP (physical association). anti bait coimmunoprecipitation, epithelial cell, prostate gland, PMID 24457600; affinity chromatography technology, PMID 24457600